Organism: Verminephrobacter eiseniae (strain EF01-2)

Sub-pathway: L-histidine from 5-phospho-alpha-D-ribose 1-diphosphate
Step 1 of 9: ATP phosphoribosyltransferase regulatory subunit, gene hisZ (Veis_3163), UniProt A1WMN6
  Location: Cytoplasm
  Function: Required for the first step of histidine biosynthesis. May allow the feedback regulation of ATP phosphoribosyltransferase activity by histidine.
  Evidence for the pathway: by sequence model
Step 2 of 9: Phosphoribosyl-ATP pyrophosphatase, gene hisE (Veis_0704), UniProt A1WFS9, EC 3.6.1.31
  1-(5-phospho-beta-D-ribosyl)-ATP + H2O = 1-(5-phospho-beta-D-ribosyl)-5'-AMP + diphosphate + H(+) [RHEA:22828]
  Location: Cytoplasm
  Evidence for the pathway: by sequence model
Step 3 of 9: Phosphoribosyl-AMP cyclohydrolase, gene hisI (Veis_0705), UniProt A1WFT0, EC 3.5.4.19
  1-(5-phospho-beta-D-ribosyl)-5'-AMP + H2O = 1-(5-phospho-beta-D-ribosyl)-5-[(5-phospho-beta-D-ribosylamino)methylideneamino]imidazole-4-carboxamide [RHEA:20049]
  Cofactors: Mg(2+), Zn(2+)
  Location: Cytoplasm
  Evidence for the pathway: by sequence model
Step 4 of 9: 1-(5-phosphoribosyl)-5-[(5-phosphoribosylamino)methylideneamino] imidazole-4-carboxamide isomerase, gene hisA (Veis_4377), UniProt A1WR23, EC 5.3.1.16
  1-(5-phospho-beta-D-ribosyl)-5-[(5-phospho-beta-D-ribosylamino)methylideneamino]imidazole-4-carboxamide = 5-[(5-phospho-1-deoxy-D-ribulos-1-ylimino)methylamino]-1-(5-phospho-beta-D-ribosyl)imidazole-4-carboxamide [RHEA:15469]
  Location: Cytoplasm
  Evidence for the pathway: by sequence model
Step 5 of 9: Imidazole glycerol phosphate synthase subunit HisF, gene hisF (Veis_4378), UniProt A1WR24, EC 4.3.2.10
  5-[(5-phospho-1-deoxy-D-ribulos-1-ylimino)methylamino]-1-(5-phospho-beta-D-ribosyl)imidazole-4-carboxamide + L-glutamine = D-erythro-1-(imidazol-4-yl)glycerol 3-phosphate + 5-amino-1-(5-phospho-beta-D-ribosyl)imidazole-4-carboxamide + L-glutamate + H(+) [RHEA:24793]
  Location: Cytoplasm
  Function: IGPS catalyzes the conversion of PRFAR and glutamine to IGP, AICAR and glutamate. The HisF subunit catalyzes the cyclization activity that produces IGP and AICAR from PRFAR using the ammonia provided by the HisH subunit.
  Evidence for the pathway: by sequence model
Step 6 of 9: Imidazoleglycerol-phosphate dehydratase, gene hisB (Veis_4375), UniProt A1WR21, EC 4.2.1.19
  D-erythro-1-(imidazol-4-yl)glycerol 3-phosphate = 3-(imidazol-4-yl)-2-oxopropyl phosphate + H2O [RHEA:11040]
  Location: Cytoplasm
  Evidence for the pathway: by sequence model

Pathway: L-histidine biosynthesis (amino-acid biosynthesis) in Verminephrobacter eiseniae (strain EF01-2).
